Pathway figure: SLK activation and recruitment at the leading edge
Paper: A novel role for the Ste20 kinase SLK in adhesion signaling and cell migration. Simona M Wagner, et al. Cell Adh Migr. 2009 Apr-Jun;3(2):182-184. PMC2679882, F1
Automatic matches of the figure's words to Homo sapiens gene names (unchecked): ETV5, PTK2B, ACTG1, PTK2, ACTG2, ACTB, ACTC1, ACTA2, SRC, SLK, ACTA1

Caption: Model for SLK activation and recruitment at the leading edge. A proportion of SLK is microtubule-associated, likely through a microtubule-binding protein (X). Following activation of the FAK/c-Src complex, signaling through the MAPK pathway can activate and recruit the microtubule-SLK complex, inducing adhesion turnover by destabilization of the actin network or focal contacts/adhesions through an unknown mechanism. (C) denotes a cargo protein coupling the microtubule to polymerized actin. Nocodazole treatment fails to recruit SLK resulting in stable adhesions.
